Organism: Homo sapiens
Source: CORUM
Cell line: Xenopus oocytes
Purification: x-ray crystallography
Reference: PMID 20829353

Subunits (1):
- HCN4 (hyperpolarization activated cyclic nucleotide gated potassium channel 4): Potassium/sodium hyperpolarization-activated cyclic nucleotide-gated channel 4; 4 copies

Complex: HCN4 homotetramer
Hyperpolarization-activated cAMP-regulated (HCN) channels play important physiological roles in both cardiovascular and central nervous systems. Among the four HCN isoforms, HCN2 and HCN4 show high expression levels in the human heart, with HCN4 being the major cardiac isoform. Functional comparison between two isoforms revealed that compared with mouse HCN2, the human HCN4 protein exhibited marked different contributions to channel function, such as a 3-fold reduction in the response to cAMP. Upon cAMP binding, the human HCN4 C-terminal protein exerts a much prolonged effect in channel deactivation that could have significant physiological contributions.
Functions: voltage-gated sodium channel activity; voltage-gated potassium channel activity; sodium ion transmembrane transport; potassium ion transmembrane transport
Drugs: Addition of dronedarone caused a significant attenuation of the HCN4 current at the end of the pulse in CHO cells (PMID: 21279331).
